Cox15 (MGI:MGI:1920112)
Organism: Mus musculus
Type: Gene Ontology causal activity model

Other statements:
- Cox15 (located in mitochondrial inner membrane) [high throughput direct assay: PMID 12865426]
- Cox15 (located in mitochondrion) [high throughput direct assay: PMID 18614015]